Pathway figure: Gastrodin Ameliorates Cognitive Dysfunction in Vascular Dementia Rats by Suppressing Ferroptosis via the Regulation of the Nrf2/Keap1-GPx4 Signaling Pathway
Paper: Gastrodin Ameliorates Cognitive Dysfunction in Vascular Dementia Rats by Suppressing Ferroptosis via the Regulation of the Nrf2/Keap1-GPx4 Signaling Pathway. Yue Li, et al. Molecules. 2022 Oct;27(19):6311. PMC9571513, F7
Candidate Homo sapiens genes, from OCR of the figure and alias matching: KEAP1, GPX4, CAT

Caption: GAS ameliorates cognitive dysfunction in VaD rats by suppressing ferroptosis via the regulation of the Nrf2/Keap1-GPx4 signaling pathway. The illustration represents how the GAS up-regulates the Nrf2 gene, promotes Nrf2 release from the complex of Keap1 and Nrf2. Then, Nrf2 enters the nucleus and binds with antioxidant response elements (ARE), thereby. increasing the expression of GPx4 to decrease iron deposition, strengthen antioxidant capacity and decrease lipid peroxidation.
